Biotransformation rule bt0103: Thiophosphate diester -> Phosphate diester (EAWAG-BBD)

Thiophosphate triester -> Phosphate triester
Dithiophosphate diester -> Thiophosphate diester
Aerobic Likelihood: Neutral
EAWAG-BBD Reaction(s):
- Diethyl dithiophosphate (CCOP([S-])(=S)OCC) + [O] => Diethylthiophosphoric acid (CCOP([O-])(=S)OCC) + [S]; catalysed by diethyl dithiophosphate oxidoreductase (EC 1.14.-.-); reference: Rani R, Lal R, Kanade GS, Juwarkar A. Lett Appl Microbiol (2009) 49(1): 112-6.
- Diethylthiophosphoric acid (CCOP([O-])(=S)OCC) + [O] => Diethylphosphoric acid (CCOP([O-])(=O)OCC) + [S]; catalysed by diethylthiophosphoric acid oxidoreductase (EC 1.14.-.-); reference: Munnecke DM, Hsieh DP. Appl Environ Microbiol (1976) 31(1): 63-9.
- Dimethyldithiophosphate (COP(S)(=S)OC) + [O] => Dimethylthiophosphate (COP([O-])(=S)OC) + [S] + H+; catalysed by dimethyldithiophosphate oxidoreductase (EC 1.14.-.-); reference: Laveglia J, Dahm PA. Annu Rev Entomol (1977) 22: 483-513.
- Dimethylthiophosphate (COP([O-])(=S)OC) + [O] => Dimethylphosphate (COP([O-])(=O)OC) + [S]; catalysed by dimethylthiophosphate oxidoreductase (EC 1.14.-.-); reference: Mostafa IY, Bahig MR, Fakhr IM, Adam Y. Z Naturforsch B (1972) 27(9): 1115-6.
- Ethylthiophosphate (CCOP([O-])([O-])=S) + [O] => Ethylphosphate (CCOP([O-])([O-])=O) + [S]; catalysed by ethylthiophosphate oxidoreductase (EC 1.14.-.-); reference: Rani R, Lal R, Kanade GS, Juwarkar A. Lett Appl Microbiol (2009) 49(1): 112-6.
- Malathion (CCOC(=O)CC(SP(=S)(OC)OC)C(=O)OCC) + [O] => Malaoxon (CCOC(=O)CC(SP(=O)(OC)OC)C(=O)OCC) + [S]; catalysed by malathion oxidoreductase (EC 1.14.-.-); reference: Mostafa IY, Bahig MR, Fakhr IM, Adam Y. Z Naturforsch B (1972) 27(9): 1115-6.
- Parathion (CCOP(=S)(OCC)Oc1ccc(cc1)[N+]([O-])=O) + [O] => Paraoxon (CCOP(=O)(OCC)Oc1ccc(cc1)[N+]([O-])=O) + [S]; catalysed by parathion oxidoreductase (EC 1.14.-.-); reference: Munnecke DM, Hsieh DP. Appl Environ Microbiol (1976) 31(1): 63-9.
- Thiophosphate ([O-]P([O-])([O-])=S) + [O] => Phosphate ([O-]P([O-])([O-])=O) + [S]; catalysed by thiophosphate oxidoreductase (EC 1.14.-.-); reference: Mostafa IY, Fakhr IM, Bahig MR, el-Zawahry YA. Arch Mikrobiol (1972) 86(3): 221-4.
Enzymes whose known reactions match this rule in silico (enviLink):  (EC 1.14.-.-).